MNXR166632: oxalate oxidoreductase

Reaction: reduced 2[4Fe-4S]-[ferredoxin] (MNXM1089883) + 2 CO2 (MNXM13) = oxidized 2[4Fe-4S]-[ferredoxin] (MNXM1089884) + oxalate (MNXM291)
Not balanced or not checked.
EC numbers: 1.2.7.10 (oxalate oxidoreductase)

The same reaction in each source database:
- Rhea 30179: oxidized 2[4Fe-4S]-[ferredoxin] + oxalate = reduced 2[4Fe-4S]-[ferredoxin] + 2 CO2
